A compound

[Properties]
- Formula: C5H12N2O2
- Exact mass: 132.0899
- Mol weight: 132.16

[Pathways]
- Biosynthesis of various siderophores (map00975)
- Metabolic pathways (map01100)
- Biosynthesis of secondary metabolites (map01110)

[Modules]
- Schizokinen biosynthesis, glutamate => schizokinen (M01054)

Name of this compound: N4-Acetyl-N4-hydroxy-1-aminopropane
KEGG compound C23096

[Cross-references]
- PubChem: 520621138
